Relations of Homo sapiens RGS14 in INOH, through Pathway Commons
Pathway Commons derived these pairs by rule from the database's reactions. Any PMIDs belong to those reactions, and may not test the pair. Where INOH names a whole class, such as kinases, every member is listed, tested or not.

RGS14 is in a complex with GNAI1 [PMID 14762218]; GNAI2 [PMID 14762218]; GNAQ [PMID 14762218]; GNAS [PMID 14762218].